Candidate Homo sapiens genes, from OCR of the figure and alias matching: RET, TSHR, PTEN, PTTG1, BRAF, PIGU, MTOR, TTF1, PAX8

Caption: Redifferentiation of thyroid cancer. MAPK (mitogen-activated protein kinase) (RAS/RAF/MEK) and PI3K/AKT/mTOR are key signaling pathways in thyroid cancer pathogenesis. Signaling cascades can be blocked by new targeted therapies. The crosstalk between MAPK and PI3K through RAS is shown and represents a tumor escape mechanism from known multi-kinase inhibitors and selective inhibitors of BRAF. PI3K-AKT pathway activation leads to suppression of NIS (sodium/iodide symporter) glycosylation and surface translocation. The inhibition of mTOR promotes redifferentiation of thyroid cancer cells by upregulation of NIS mRNA and protein expression through increased transcription of TTF1. Another important positive regulator of NIS expression is PTEN. TSH (thyroid stimulating hormone) signals through the heterotrimeric G-protein complex, and through activation of cAMP increases transcription of the NIS gene. Aberrant activation of the MAPK signaling pathway inhibits PIGU expression and NIS basolateral transport. PTTG1 and PBF overexpression results in decreased NIS levels in thyroid cancer.
Paper: Radioiodine-Refractory Thyroid Cancer: Molecular Basis of Redifferentiation Therapies, Management, and Novel Therapies. Mohamed Aashiq, et al. Cancers (Basel). 2019 Sep;11(9):1382. PMC6770909, F1
Pathway figure: Redifferentiation of thyroid cancer
